Carboxypeptidase B (gene CPB1, UniProt P00732, BMDBP00554)

Organism: Bos taurus
Type: enzyme
EC: 3.4.17.2
General function: Amino acid transport and metabolism

Associated metabolites:
L-Lysine; L-Arginine; Zinc